A KEGG ortholog group

## Functional classification
* KEGG Orthology (KO) > Not Included in Pathway or Brite > Unclassified: genetic information processing > Viral proteins

Name of this ortholog: Mimiviridae DNA-directed RNA polymerase subunit L
KEGG ortholog K26663
